Regulon: Rv1049 regulon
Organism: Mycobacterium tuberculosis H37Rv
Source: CoryneRegNet 7
Regulator gene: transcriptional repressor

Activated targets (2):
- Rv1049, transcriptional repressor: site CGCATGCCAAACAC, experimental (Minch et al. 2015), PMID 25581030
- Rv1986, amino acid transporter: experimental (Minch et al. 2015), PMID 25581030

Repressed targets (13):
Operon starting at Rv0167
  - Rv0175, Mce associated membrane protein: site GATGCCCAGCAC, experimental (Minch et al. 2015), PMID 25581030
Operon starting at Rv0241c
  - fabG4 (Rv0242c), 3-oxoacyl-ACP reductase FabG: site GGGTGTTCCGCAA, experimental (Minch et al. 2015), PMID 25581030
- vapC3 (Rv0549c), ribonuclease VapC3: site CATGATCGTCAC, experimental (Minch et al. 2015), PMID 25581030
- Rv0730, GCN5-like N-acetyltransferase: site ATGGTGGTCCACAC and ATGGTGGTCCACAC, experimental (Minch et al. 2015), PMID 25581030
- Rv1780, hypothetical protein: site GTGACCCGC, experimental (Minch et al. 2015), PMID 25581030
- lexA (Rv2720), repressor LexA: experimental (Minch et al. 2015), PMID 25581030
Operon starting at Rv0549c
  - vapB3 (Rv0550c), antitoxin VapB3: site CATGATCGTCAC and CATGATCGTCAC, experimental (Minch et al. 2015), PMID 25581030
Operon starting at Rv0687
  - Rv0688, ferredoxin reductase: site TGACCAACAC and TGACCAACAC, experimental (Minch et al. 2015), PMID 25581030
- Rv1050, oxidoreductase: site ATGACCCGCAC, experimental (Minch et al. 2015), PMID 25581030
- Rv1075c, hypothetical protein: site TCATGCCCAACAC, experimental (Minch et al. 2015), PMID 25581030
- fdxC (Rv1177), ferredoxin FdxC: site TGATGATCAGCCC, experimental (Minch et al. 2015), PMID 25581030
Operon starting at Rv1272c
  - Rv1277, hypothetical protein: site GGTTGACCCGC, experimental (Minch et al. 2015), PMID 25581030
- Rv2147c, cell division protein SepF: experimental (Minch et al. 2015), PMID 25581030
